itga8 (ZFIN:ZDB-GENE-080220-48)
Organism: Danio rerio
Type: Gene Ontology causal activity model

Annotated activities:
- itga8 acts causally upstream of or within cilium assembly [PMID 28883094]
- itga8 acts causally upstream of or within embryonic viscerocranium morphogenesis [PMID 27265864]